Left side:
- phytanoyl-CoA [phytanoyl-CoA(4−)]: CHEBI:57391; formula C41H70N7O17P3S, charge -4; SMILES CC(C)CCCC(C)CCCC(C)CCCC(C)CC(=O)SCCNC(=O)CCNC(=O)[C@H](O)C(C)(C)COP(=O)([O-])OP(=O)([O-])OC[C@H]1O[C@@H](n2cnc3c(N)ncnc32)[C@H](O)[C@@H]1OP(=O)([O-])[O-]
- H2O [water]: CHEBI:15377; formula H2O, charge 0; SMILES O
Right side:
- 3,7,11,15-tetramethylhexadecanoate [phytanate]: CHEBI:37257; formula C20H39O2, charge -1; SMILES CC(C)CCCC(C)CCCC(C)CCCC(C)CC(=O)[O-]
- CoA [coenzyme A(4−)]: CHEBI:57287; formula C21H32N7O16P3S, charge -4; SMILES CC(C)(COP(=O)([O-])OP(=O)([O-])OC[C@H]1O[C@@H](n2cnc3c(N)ncnc32)[C@H](O)[C@@H]1OP(=O)([O-])[O-])[C@@H](O)C(=O)NCCC(=O)NCCS
- H(+) [hydron]: CHEBI:15378; formula H, charge 1; SMILES [H+]
Reaction SMILES (left to right): CC(C)CCCC(C)CCCC(C)CCCC(C)CC(=O)SCCNC(=O)CCNC(=O)[C@H](O)C(C)(C)COP(=O)([O-])OP(=O)([O-])OC[C@H]1O[C@@H](N2C=NC3=C2N=CN=C3N)[C@H](O)[C@@H]1OP(=O)([O-])[O-].[H]O[H]>>CC(C)CCCC(C)CCCC(C)CCCC(C)CC(=O)[O-].CC(C)(COP(=O)([O-])OP(=O)([O-])OC[C@H]1O[C@@H](N2C=NC3=C2N=CN=C3N)[C@H](O)[C@@H]1OP(=O)([O-])[O-])[C@@H](O)C(=O)NCCC(=O)NCCS.[H+]
Status: approved, chemically balanced.

Enzymes curated in Swiss-Prot (5 proteins, 3 organisms):
- Mus musculus (Mouse): Abcd3, ATP-binding cassette sub-family D member 3 (P55096; physiological direction left-to-right; by similarity); Acot6, Acyl-coenzyme A thioesterase 6 (Q32Q92; physiological direction left-to-right; experimental; PMID:17613526)
- Homo sapiens (Human): ABCD3, ATP-binding cassette sub-family D member 3 (P28288; physiological direction left-to-right; curator inference; PMID:39223112, PMID:41428872); ACOT6, Acyl-coenzyme A thioesterase 6 (Q3I5F7; physiological direction left-to-right; by similarity)
- Rattus norvegicus (Rat): Abcd3, ATP-binding cassette sub-family D member 3 (P16970; physiological direction left-to-right; by similarity)

Literature: PMID:17613526

These participants make up RHEA:40419: phytanoyl-CoA + H2O = 3,7,11,15-tetramethylhexadecanoate + CoA + H(+)
Gene Ontology function: GO:0052816 long-chain fatty acyl-CoA hydrolase activity
Specific form of: a long-chain fatty acyl-CoA + H2O = a long-chain fatty acid + CoA + H(+) (RHEA:67680)
